RBM14, RNA binding motif protein 14 (Homo sapiens)
==================================================

Lipid-related gene in the LIPID MAPS Proteome Database (LMP001910). Gene ID 10432. UniProt Q96PK6.

Synonyms: COAA; PSP2; SIP; SYTIP1; TMEM137
Alternate names: RNA-binding protein 14; paraspeckle protein 2; SYT-interacting protein; transmembrane protein 137; synaptotagmin-interacting protein; RRM-containing coactivator activator/modulator
Map Location: 11q13.2
Summary: This gene encodes a ribonucleoprotein that functions as a general nuclear coactivator, and an RNA splicing modulator. This protein contains two RNA recognition motifs (RRM) at the N-terminus, and multiple hexapeptide repeat domain at the C-terminus that interacts with thyroid hormone receptor-binding protein (TRBP), and is required for transcription activation. Alternatively spliced transcript variants encoding different isoforms (with opposing effects on transcription) have been described for this gene. [provided by RefSeq, Oct 2011]
Function: Isoform 1 may function as a nuclear receptor coactivator, enhancing transcription through other coactivators such as NCOA6 and CITED1. Isoform 2, functions as a transcriptional repressor, modulating transcriptional activities of coactivators including isoform 1, NCOA6 and CITED1.
Similarity: Contains 2 RRM (RNA recognition motif) domains.
Subcellular Location: Nucleus. Nucleus, nucleolus. Note=In punctate subnuclear structures often located adjacent to splicing speckles, called paraspeckles.
Subunit: Isoform 1 interacts with NCOA6, CITED1 and XRCC5/KU86. Isoform 1 interacts with SS18 isoform 1. Isoform 1 interacts with SS18 isoform 2. {ECO
Tissue Specificity: Expressed in all tissues tested, including brain, heart, skeletal muscle, colon, thymus, spleen, kidney, liver, small intestine, placenta, lung and peripheral blood lymphocytes.
GO function: ligand-dependent nuclear receptor transcription coactivator activity (IPI); nucleotide binding (IEA); poly(A) RNA binding (IDA); protein binding, bridging (NAS); RNA binding (NAS); RNA polymerase II transcription cofactor activity (NAS)
GO process: DNA recombination (NAS); DNA repair (NAS); DNA replication (NAS); glucocorticoid receptor signaling pathway (NAS); histone deacetylation (IPI); intracellular estrogen receptor signaling pathway (NAS); positive regulation of transcription from RNA polymerase II promoter (IDA); response to hormone (TAS); transcription from RNA polymerase II promoter (NAS)
GO component: mediator complex (NAS); nucleus (IDA); ribonucleoprotein complex (TAS); transcription factor complex (IPI)
Domains: Nucleotide-binding alpha-beta plait domain; RNA recognition motif domain